Pathway figure: Short range signalling between germline stem cell and its niche
Paper: Stem cell autotomy and niche interaction in different systems. David C Dorn, et al. World J Stem Cells. 2015 Jul 26;7(6):922-944. PMC4515436, F12
Possible Homo sapiens genes, matched automatically to the figure's text: GSC, RET, GDNF, GFRA1, CSF1

Caption: Short range signalling between germline stem cell and its niche. GDNF is the most important signal produced by the “specialized” basal compartment of SC. Its receptor - c-RET (transmembrane tyrosine kinase receptor) and co-receptor GFRα1, which functions as a glycosylphosphatidylinositol-anchored docking receptor that is needed for GDNF to bind with c-RET - is expressed in GSC, and SFK and Akt pathway are initiated. They control self-renewal and maintenance of GSCs. GSCs also express CSF1R (colony stimulating factor 1 receptor). Its ligand CSF1 is synthesized in “specialized” MCs (sMC) and in leydig cells (LC). Thus, CSF1 may cooperate with GDNF in supporting self-maintenance. Integrins attach the GSCs to the BM and may also contribute to signalling. Red: GSC; Light green: SC; Dark green: sSC domain surrounding the GSC; Purple: Spermatogonium (SG); Dark blue: sMC; Light blue: MC; Light red: BV; Orange: LC; Grey: BM.
